ModelSEED biochemistry: reactions without an EC number (Primary Database) (part 91 of 108)

21104 reactions.

NAD-P-OR-NOP + a 3beta-hydroxy-4alpha-carboxy-4beta-methylsteroid <=> CO2 + NADH-P-OR-NOP + a 4alpha-methyl-3-oxosteroid
  unnamed reaction, rxn57012; MetaCyc RXN-20102
(2E,4E)-1-(3,3-dimethyloxiran-2-yl)-3-methylhex-2,4-dien-6-yl-quinolinone B => aspoquinolone B
  unnamed reaction, rxn57013; MetaCyc RXN-23355
O2 + 2-Oxoglutarate + CPD-8581 <=> CO2 + Succinate + Formaldehyde + BCCP-monomers
  unnamed reaction, rxn57014; MetaCyc RXN-20634, RXN-20635, RXN-20636, RXN-20637, RXN-20638, RXN-20639
H2O + patellamide A precursor peptide containing azoline residues <=> Peptides-holder + patellamide A precursor peptide lacking leader peptide
  unnamed reaction, rxn57015; MetaCyc RXN-21193
H2O + alpha-L-fucopyranosyl-(1->6)-D-galactopyranose <=> Galactose + L-Fucose
  unnamed reaction, rxn57016; dG'0 0.0 +/- 0.7 kcal/mol (eQuilibrator); MetaCyc RXN-21816
Acceptor + 4-hydroxycarbofuran phenol <=> Donor-H2 + 2,2-dimethyl-3H-1-benzofuran-4,7-dione
  unnamed reaction, rxn57017; MetaCyc RXN-22230; not balanced as written (CPDFORMERROR)
S-Adenosyl-L-methionine + proatranorin III <=> S-Adenosyl-homocysteine + atranorin
  unnamed reaction, rxn57018; MetaCyc RXN-22766
ATP + L-glutamyl-tRNAGln <=> ADP + Glu-tRNA(Gln)
  unnamed reaction, rxn57019; MetaCyc RXN-20082
Acetyl-CoA + 5'-O-{(3-aminopropoxy)[L-alpha-aspartyl)amino]phosphoryl}adenosine <=> CoA + H+ + 5'-O-{(3-acetylaminopropoxy)[L-alpha-aspartyl)amino]phosphoryl}adenosine
  unnamed reaction, rxn57020; dG'0 -4.2 +/- 0.6 kcal/mol (eQuilibrator); MetaCyc RXN-23337
S-Adenosyl-L-methionine + Protein N6,N6-dimethyl-L-lysine <=> S-Adenosyl-homocysteine + H+ + Rubisco-trimethylated-lysine
  unnamed reaction, rxn57021; MetaCyc RXN-20610, RXN-20611, RXN-20612, RXN-20613, RXN-20614, RXN-20615
hydrogen ethanimidoylphosphonate => 1-aminoethenylphosphonate
  unnamed reaction, rxn57022; dG'0 1.3 +/- 0.2 kcal/mol (eQuilibrator); MetaCyc RXN-21173
ATP + 2-Methylbutyrate <=> ADP + 2-methylbutanoyl phosphate
  unnamed reaction, rxn57023; dG'0 5.7 +/- 0.4 kcal/mol (eQuilibrator); MetaCyc RXN-21791
glycine-modified Kdo-lipid A (Vibrio cholerae serogroup O1 El Tor) + a glycyl-[AlmF glycyl-carrier protein] <=> H+ + diglycine-modified Kdo-lipid A (Vibrio cholerae serogroup O1 El Tor) + an [AlmF glycyl-carrier protein]
  unnamed reaction, rxn57024; MetaCyc RXN2G6Z-25
Phosphoenolpyruvate + alpha-D-Gal-(1->4)-beta-D-GlcA-(1->3)-2-O-Ac-alpha-D-Gal-(1->3)-alpha-L-Fuc-(1->4)-3-O-Ac-alpha-L-Fuc-(1->3)-alpha-D-Glc-PP-Und => Phosphate + 4,6-pyr-alpha-D-Gal-(1->4)-beta-D-GlcA-(1->3)-2-O-Ac-alpha-D-Gal-(1->3)-alpha-L-Fuc-(1->4)-3-O-Ac-alpha-L-Fuc-(1->3)-alpha-D-Glc-PP-Und
  unnamed reaction, rxn57025; MetaCyc RXN-22214
H2O + Sarcosine + 2 Oxidized-ferredoxins <=> Glycine + Formaldehyde + 2 H+ + 2 Reduced-ferredoxins
  unnamed reaction, rxn57026; MetaCyc RXN-22743
O2 + 2-Oxoglutarate + Protein-N-omega-dimethyl-arginine <=> CO2 + Succinate + Formaldehyde + Cytochrome-c-N-O-methyl-arginines
  unnamed reaction, rxn57027; MetaCyc RXN-20593
H2O + Acetyl-CoA + 8 H+ + 9 Malonyl-CoA <=> 10 CoA + 9 CO2 + 3,5,7,9,11,13,15,17,19-nonaoxoicosanoate
  unnamed reaction, rxn57028; MetaCyc RXN-11975
H+ + 4-Coumaroyl-CoA + (4E)-5-(4-hydroxyphenyl)-3-oxopent-4-enoic acid <=> CoA + CO2 + Bisdemethoxycurcumin
  unnamed reaction, rxn57029; MetaCyc RXN-21157
Multi-methyl-branched acyl-CoA + ETF-Oxidized <=> ETF-Reduced + a short-chain (2E)-2-methyl-2-enoyl-CoA
  unnamed reaction, rxn57030; MetaCyc RXN-21774
GDP-beta-L-fucose + beta-D-Gal-(1->4)-alpha-D-GlcNAc-(1->2)-beta-D-Gal-(1->4)-[alpha-L-Fuc-(1->3)]-alpha-D-GlcNAc-(1->2)-[alpha-D,D-Hep-(1->3)]3-alpha-D-Glu-(1->3)-[alpha-D-Glu-(1->6)]3-alpha-D,D-Hep-(1->3)-beta-L-Fuc-(1->3)-alpha-D-GlcNAc-diphospho-ditrans,octacis-undecaprenol <=> GDP + H+ + {beta-D-Gal-(1->4)-[alpha-L-Fuc-(1->3)]-alpha-D-GlcNAc-(1->2)}2-[alpha-D,D-Hep-(1->3)]3-alpha-D-Glu-(1->3)-[alpha-D-Glu-(1->6)]3-alpha-D,D-Hep-(1->3)-beta-L-Fuc-(1->3)-alpha-D-GlcNAc-diphospho-ditrans,octacis-undecaprenol
  unnamed reaction, rxn57031; dG'0 -2.1 +/- 0.6 kcal/mol (eQuilibrator); MetaCyc RXN2DNV-31
S-Adenosyl-L-methionine + 24-Methylenecholesterol <=> S-Adenosyl-homocysteine + H+ + Fucosterol
  unnamed reaction, rxn57032; MetaCyc RXN-22195
O2 + N-Acetyl-D-glucosamine => H2O2 + N-acetylglucosaminolactone
  unnamed reaction, rxn57033; MetaCyc RXN-22724
H2O + 15-ADON <=> Acetate + H+ + DON
  unnamed reaction, rxn57034; MetaCyc RXN-17048
ATP + H+ + D-Glutamate <=> PPi + (D-glutamyl)adenylate
  unnamed reaction, rxn57035; MetaCyc RXN-23280
Donor-H2 + (5S)-5-hydroperoxyanandamide <=> H2O + Acceptor + (5S)-5-hydroxyanandamide
  unnamed reaction, rxn57036; MetaCyc RXN-20574; not balanced as written (CPDFORMERROR)
NAD + a (3S)-3-hydroxy-2-methylacyl-CoA <=> NADH + H+ + a 2-methyl-3-oxoacyl-CoA
  unnamed reaction, rxn57037; MetaCyc RXN-21756
UDP-glucose + beta-D-Gal-(1->7)-alpha-D,D-Hep-(1->2)-alpha-L,D-Hep-(1->3)-alpha-L,D-Hep-(1->5)-tetra-acylated lipid A (H. pylori) <=> UDP + H+ + H. pylori core oligosaccharide-lipid A
  unnamed reaction, rxn57038; dG'0 -1.4 +/- 0.6 kcal/mol (eQuilibrator); MetaCyc RXN2DNV-17
(nothing) => bis-D-fructos 2',1:2,1'-dianhydride
  unnamed reaction, rxn57039; MetaCyc 4.2.2.17-RXN; not balanced as written (MI:C:12/H:20/O:10)
galactosyl-glucosyl-(heptosyl)3-Kdo2-lipid A-bisphosphate + UDP-D-galactopyranose <=> UDP + H+ + galactosyl-(1->3)-[galactosyl-(1->6)]-glucosyl-(1->3)-(heptosyl)3-Kdo2-lipid A-bisphosphate
  unnamed reaction, rxn57040; dG'0 -1.5 +/- 0.5 kcal/mol (eQuilibrator); MetaCyc RXN-22172
NADH + O2 + H+ + BET => H2O + NAD + Formaldehyde + Dimethylglycine
  unnamed reaction, rxn57041; MetaCyc RXN-22705
3''-dehydropuerarin <=> Daidzein + (2R,3R)-3,5-dihydroxy-2-(hydroxymethyl)-2,3-dihydropyran-4-one
  unnamed reaction, rxn57042; dG'0 2.2 +/- 0.6 kcal/mol (eQuilibrator); MetaCyc RXN-23264
H2O + N-Acylphosphatidylethanolamines <=> Fatty-Acids + an N-acyl-2-lysophosphatidylethanolamine
  unnamed reaction, rxn57043; MetaCyc RXN-20558
2 H2O + ATP + General-Protein-Substrates <=> ADP + Phosphate + 2 H+ + 2 Peptides-holder
  unnamed reaction, rxn57044; MetaCyc 3.4.21.53-RXN, 3.4.21.92-RXN, RXN-21299
NADPH + O2 + H+ + Hypotaurine => H2O + NADP + Taurine
  unnamed reaction, rxn57045; MetaCyc HYPOTAURINE-DEHYDROGENASE-RXN
Acceptor + (7R,11S,16S)-7-hydroxy-ent-kauran-11,16-epoxy-19-oyl-CoA <=> Donor-H2 + (4S)-homoplatensicyl-CoA
  unnamed reaction, rxn57046; MetaCyc RXN-21738; not balanced as written (CPDFORMERROR)
CMP-KDO + lipid IVA (Brucella) => CMP + H+ + alpha-Kdo-(2->6)-lipid IVA (Brucella)
  unnamed reaction, rxn57047; MetaCyc RXN2B4Q-54
UDP-D-galactopyranose + alpha-D-Glu-(1->4)-alpha-L-Rha-(1->3)-alpha-D-Gal-PP-Und <=> UDP + H+ + alpha-D-Gal-(1->6)-alpha-D-Glu-(1->4)-alpha-L-Rha-(1->3)-alpha-D-Gal-PP-Und
  unnamed reaction, rxn57048; dG'0 -3.0 +/- 0.5 kcal/mol (eQuilibrator); MetaCyc RXN-22151
GDP-mannose + Man10GlcNAc2-[protein]  (isomer 10A1,2,3,4B1,3,4) <=> GDP + H+
  unnamed reaction, rxn57049; MetaCyc RXN-22686; not balanced as written (MI:C:-86/H:-143/N:-4/O:-67/R:-2|CI:-1)
2 Geranylgeranyl diphosphate + a protein that ends with an CCXX sequence <=> 2 PPi
  unnamed reaction, rxn57050; MetaCyc RXN-19997; not balanced as written (MI:C:-52/H:-81/N:-5/O:-6/R:-4/S:-2)
S-Adenosyl-L-methionine + dTDP-4-amino-4-deoxy-3-methyl-beta-L-rhamnose <=> S-Adenosyl-homocysteine + H+ + dTDP-sibirosamine
  unnamed reaction, rxn57051; MetaCyc RXN-23240
H2O + L-PHOSPHATIDATE <=> 2-Acyl-sn-glycerol-3-phosphates + Fatty-Acids
  unnamed reaction, rxn57052; MetaCyc RXN-20541
H+ + 6-carboxydemethylmenaquinol-6 => CO2 + DMKH2-6
  unnamed reaction, rxn57053; MetaCyc RXN-14909
H2O + Lysophospholipids <=> Carboxylates + Glycerophosphodiesters
  unnamed reaction, rxn57054; MetaCyc RXN-21069
H2O + Cianidanol + Acceptor <=> Donor-H2 + a (2R,3S)-leucocyanidin
  unnamed reaction, rxn57055; MetaCyc RXN-21598; not balanced as written (CPDFORMERROR)
UDP-glucose + beta-D-Gal-(1->3)-alpha-D-GalNAc-diphospho-ditrans,octacis-undecaprenol <=> UDP + H+ + alpha-D-Glcl-(1->4)-beta-D-Gal-(1->3)-alpha-D-GalNAc-diphospho-ditrans,octacis-undecaprenol
  unnamed reaction, rxn57056; dG'0 -1.4 +/- 0.6 kcal/mol (eQuilibrator); MetaCyc RXN-22130
H2O + Acetylcysteine <=> Acetate + L-Cysteine
  unnamed reaction, rxn57057; MetaCyc RXN-22642
intermediate IV => Formate + H+ + Akuammicine
  unnamed reaction, rxn57058; MetaCyc RXN-19980
H2O + Benzene + Acceptor <=> Phenol + Donor-H2
  unnamed reaction, rxn57059; MetaCyc RXN-23213; not balanced as written (CPDFORMERROR)
H2O + a 1-acyl-2-arachidonoyl-sn-glycero-3-phospho-D-myo-inositol 4,5-bisphosphate <=> H+ + Ins(1,4,5)P3 + an 1-acyl-2-arachidonoyl-sn-glycerol
  unnamed reaction, rxn57060; MetaCyc RXN-20523
core oligosaccharide-lipid A (E. coli K-12 core type) (no GlcNAc) + 4,6-pyr-alpha-D-Gal-(1->4)-beta-D-GlcA-(1->3)-2-O-Ac-alpha-D-Gal-(1->3)-alpha-L-Fuc-(1->4)-3-O-Ac-alpha-L-Fuc-(1->3)-alpha-D-Glc-PP-Und => H+ + Bactoprenyl diphosphate + MLPS
  unnamed reaction, rxn57061; MetaCyc RXN0-5294
S-Adenosyl-L-methionine + 3,3'-di-O-methyl-4alpha-mannobiose <=> S-Adenosyl-homocysteine + H+ + 1,3,3'-tri-O-methyl-4alpha-mannobiose
  unnamed reaction, rxn57062; MetaCyc RXN-21046
NADPH + O2 + H+ + (4S,8R)-2,19-dihydroxy-7,9-dioxapentacyclo[10.8.0.03,10.04,8.04,19]icosa-1,3(10),5,11,14,16-hexaene-13,18,20-trione => H2O + NADP + (4S,8R)-2,20-dihydroxy-7,9,13-trioxapentacyclo[10.9.0.03,10.04,8.015,20]henicosa-1,3(10),5,11,15,17-hexaene-14,19,21-trione
  unnamed reaction, rxn57063; MetaCyc RXN-21574
strcoa + ETF-Oxidized <=> (2E)-Octadecenoyl-CoA + ETF-Reduced
  unnamed reaction, rxn57064; MetaCyc RXN1G01-40
Guanine + Inosine <=> HYXN + Guanosine
  unnamed reaction, rxn57065; dG'0 -0.7 +/- 0.6 kcal/mol (eQuilibrator); MetaCyc RXN-22626
ATP + CoA + Medium-chain-fatty-acids <=> PPi + AMP + Saturated-Fatty-Acyl-CoA
  unnamed reaction, rxn57066; MetaCyc RXN-19959; not balanced as written (MI:C:-2/H:-4)
Alkyl-Hydro-Peroxides + a [2-Cys peroxiredoxin] with reduced L-cysteine residues <=> Alcohols + a [2-Cys peroxiredoxin] with hydroxylated L-cysteine
  unnamed reaction, rxn57067; MetaCyc RXN-19953
Acetyl-CoA + a mannosylerythritol lipid D <=> CoA + a mannosylerythritol lipid B
  unnamed reaction, rxn57068; MetaCyc RXN-23184
H2O + Alpha-hydroxyphytoceramides <=> 2R-HYDROXY-FATTY-ACIDS + a phytosphingosine
  unnamed reaction, rxn57069; MetaCyc RXN-20504; not balanced as written (MI:C:2/H:4)
H+ + 5-METHYL-THF-GLU-N + cob(I)alamin-[methionine synthase] <=> METHIONINE-SYNTHASE-METHYLCOBALAMIN + THF-GLU-N
  unnamed reaction, rxn57070; MetaCyc RXN-21539
S-Adenosyl-L-methionine + pyrrolomycin G <=> S-Adenosyl-homocysteine + pyrrolomycin H
  unnamed reaction, rxn57071; MetaCyc RXN-22085
H2O + linarin <=> beta-L-Rhamnose + tilianin
  unnamed reaction, rxn57072; dG'0 -1.6 +/- 0.4 kcal/mol (eQuilibrator); MetaCyc RXN-22602
O2 + Reduced flavin + leporin C <=> H2O + 2 H+ + Flavin + leporin B
  unnamed reaction, rxn57073; MetaCyc RXN-23167
NADP + 4alpha-methyl ergosta-8,25(27)-dienol <=> NADPH + H+ + 4alpha-methyl ergosta-8,14,25(27)-trienol
  unnamed reaction, rxn57074; MetaCyc RXN-20446
H2O + cyclic 2,3-bisphosphoglycerate => 2 H+ + DPG
  unnamed reaction, rxn57075; MetaCyc RXN-20988
Hydroxymethylbilane + L-Cysteine-Desulfurases <=> H2O + a [hydroxymethylbilane synthase] ES2 intermediate
  unnamed reaction, rxn57076; MetaCyc RXN-21522
H2O + GlcNAc-(1->4)-MurNAc(oyl-L-Ala-gamma-D-iGln-L-Lys-D-Ala-D-Ala)-diphosphoundecaprenol <=> D-Alanine + GlcNAc-(1->4)-MurNAc(oyl-L-Ala-gamma-D-iGln-L-Lys-D-Ala)-diphosphoundecaprenol
  unnamed reaction, rxn57077; dG'0 -2.1 +/- 0.7 kcal/mol (eQuilibrator); MetaCyc RXN-22582
Myristoyl-CoA + Protein-L-lysine <=> CoA + H+ + N-myristoyl-lysine-in-protein
  unnamed reaction, rxn57078; MetaCyc RXN-19325
S-Adenosyl-L-methionine + talamine <=> S-Adenosyl-homocysteine + H+ + 3-N-methyltalamine
  unnamed reaction, rxn57079; MetaCyc RXN-23145
cyclohex-2-ene-1-carbonyl-CoA => Cyclohex-1-ene-1-carboxyl-CoA
  unnamed reaction, rxn57080; MetaCyc RXN-20423
digitoxigenin didigitoxoside + UDP-alpha-D-digitoxose <=> UDP + H+ + Digitoxin
  unnamed reaction, rxn57081; dG'0 -2.1 +/- 0.5 kcal/mol (eQuilibrator); MetaCyc RXN-20967
H2O + an N-methylated OphMA peptide <=> omphalotin A + a cleaved OphMA peptide + SVMSTE hexapeptide
  unnamed reaction, rxn57082; MetaCyc RXN-21502
2 alpha-D-Man-(1->2)-alpha-D-Man-(1->2)-beta-D-Man-(1->3)-alpha-D-GalNAc-diphospho-ditrans,octacis-undecaprenol <=> H+ + Bactoprenyl diphosphate + Salmonella enterica serotype O:18 O antigen
  unnamed reaction, rxn57083; MetaCyc RXN-22053; not balanced as written (MI:C:26/H:42/N:1/O:20/R:1)
PLP-D-cycloserine aldimine => PLP-D-cycloserine ketimine
  unnamed reaction, rxn57084; dG'0 -13.6 +/- 0.6 kcal/mol (eQuilibrator); MetaCyc RXN-22545
dATP + DNA-containing-a-Apyrimidinic-Sites <=> Deoxyribose triphosphate + DNA-Adenines
  unnamed reaction, rxn57085; MetaCyc DATPDGTP--DNA-PURINE-TRANSFERASE-RXN
UDP-glucose + 2,3-bis-O-sesterterpanyl-sn-glycero-1-phospho-1'-myo-inositol <=> UDP + H+ + 2,3-bis-O-sesterterpanyl-sn-glycero-1-phospho-1'-(2'-O-alpha-D-glucosyl)-myo-inositol
  unnamed reaction, rxn57086; dG'0 -1.4 +/- 0.6 kcal/mol (eQuilibrator); MetaCyc RXN-23129
2 L-Ascorbate + NAD-P-OR-NOP <=> 3 H+ + 2 Ascorbate radical + NADH-P-OR-NOP
  monodehydroascorbate reductase (NADPH), rxn57087; MetaCyc RXN-3522
ATP + amicoumacin B <=> ADP + H+ + amicoumacin B 2-phosphate
  unnamed reaction, rxn57088; dG'0 -1.6 +/- 0.4 kcal/mol (eQuilibrator); MetaCyc RXN-20942
O2 + Anandamide + Reduced flavin <=> H2O + H+ + Flavin + N-(8,9-epoxy-5Z,11Z,14Z-eicosatrienoyl)-ethanolamine
  unnamed reaction, rxn57089; MetaCyc RXN66-662
dTDP-3-amino-3,6-dideoxy-alpha-D-galactopyranose + FORMYL-THF-GLU-N <=> H+ + THF-GLU-N + dTDP-3-deoxy-3-formamido-alpha-D-fucose
  unnamed reaction, rxn57090; MetaCyc RXN-22038
O2 + L-Lysine + Donor-H2 <=> H2O + 5-HYDROXY-L-LYSINE + Acceptor
  unnamed reaction, rxn57091; MetaCyc RXN-22526; not balanced as written (CPDFORMERROR)
Phosphate + solabiose <=> Glucose-1-phosphate + D-Galactose
  unnamed reaction, rxn57092; dG'0 2.8 +/- 0.5 kcal/mol (eQuilibrator); MetaCyc RXN-23100
strcoa + Sphingoids <=> CoA + H+ + an N-(stearoyl)-sphingoid base
  unnamed reaction, rxn57093; MetaCyc RXN-20392
H+ + Methanol + 1,2,3-benzothiadiazole-7-carbothioic S-acid => H2O + ASM
  acibenzolar-S-methyl esterase, rxn57094; MetaCyc RXN18C3-61
H2O + NAD + (25R)-26-oxocholest-4-en-3-one => NADH + 2 H+ + (25R)-3-oxo-4-cholesten-26-oate
  unnamed reaction, rxn57095; dG'0 -8.6 +/- 0.4 kcal/mol (eQuilibrator); MetaCyc RXN-21459
an NDP-sugar + a sugar acceptor <=> H+ + Nucleoside-Diphosphates
  unnamed reaction, rxn57096; MetaCyc RXN-22508; not balanced as written (CPDFORMERROR)
H2O + (16S,17S)-epoxy-protectin <=> protectin D1
  unnamed reaction, rxn57097; dG'0 3.8 +/- 0.7 kcal/mol (eQuilibrator); MetaCyc RXN-23024
Acetyl-CoA + sucrose-3-(2-methyl)butyryl-4-isovaleroyl-3'-laurate <=> CoA + sucrose-2-acetyl-3-(2-methyl)butyryl-4-isovaleroyl-3'-laurate
  sucrose-3-(2-methyl)butyryl-4-isovaleroyl-3'-lauroyl-1'-acetyltransferase, rxn57098; dG'0 1.7 +/- 0.6 kcal/mol (eQuilibrator); MetaCyc RXN18C3-45
H2O + N-acetyl-beta-D-glucosaminyl-(1 -> 4)-N-acetyl-beta-D-muramate => N-Acetyl-D-glucosamine + N-Acetylmuramate
  unnamed reaction, rxn57099; dG'0 -3.7 +/- 0.6 kcal/mol (eQuilibrator); MetaCyc RXN-21432
ATP + Chloramphenicol <=> ADP + H+ + 3'-O-phospho-chloramphenicol
  chloramphenicol 3-O phosphotransferase, rxn57100; MetaCyc RXN-22003
H2O + H+ + an N-methyl carbamate ester <=> CO2 + Methanamine + Alcohols
  unnamed reaction, rxn57101; MetaCyc RXN-22491
Triglyceride + N-(30-hydroxytriacontanoyl)-(6R)-6-hydroxysphingosine <=> Diacylglycerides + ceramide E(C30:0)OH(C18:1)
  unnamed reaction, rxn57102; MetaCyc RXN-20359; not balanced as written (MI:C:15/H:30/O:-2)
ATP + L-Glutamate + Protein-alpha-L-Glutamates <=> ADP + Phosphate + H+ + gamma-L-glutamyl-L-glutamate residue
  unnamed reaction, rxn57103; MetaCyc RXN-20876, RXN-20880
O2 + 22beta-Hydroxycholesterol + Reduced flavin <=> H2O + H+ + Flavin + 22,26-dihydroxycholesterol
  unnamed reaction, rxn57104; MetaCyc RXN18C3-3
H2O + (7E,9E,11Z,13E,15R)-(5S,6S)-5,6-epoxyicosa-15-hydroxy-7,9,11,13-tetraenoate <=> 15 epi-lipoxin A4
  unnamed reaction, rxn57105; dG'0 3.8 +/- 0.7 kcal/mol (eQuilibrator); MetaCyc RXN66-488
O2 + Reduced flavin + 20-oxoferruginol <=> H2O + 2 H+ + Pisiferic acid + Flavin
  unnamed reaction, rxn57106; MetaCyc RXN-21388
H2O + Coalpha-[alpha-(adenin-7-yl)]-Cobeta-adenosylcobamide <=> Adenosine + Adenosyl cobinamide phosphate
  unnamed reaction, rxn57107; MetaCyc RXN-22470; not balanced as written (MI:-:-1/H:-1)
L-Aspartate + NAD-P-OR-NOP <=> H+ + Iminoaspartate + NADH-P-OR-NOP
  unnamed reaction, rxn57108; MetaCyc RXN-22981
NADPH + H+ + trans-dotriaconta-2-enoyl-CoA => NADP + dotriacontanoyl-CoA
  unnamed reaction, rxn57109; dG'0 -15.5 +/- 0.4 kcal/mol (eQuilibrator); MetaCyc RXN-20343
3-Methylbutyraldehyde oxime <=> (Z)-3-methylbutanal oxime
  unnamed reaction, rxn57110; dG'0 0.0 +/- 0.0 kcal/mol (eQuilibrator); MetaCyc RXN-20854
H2O + Geranylgeranyl diphosphate => PPi + alpha-cembratriene-ol
  unnamed reaction, rxn57111; MetaCyc RXN18C3-20
H2O + H+ + Fenuron => CO2 + Aniline + (CH3)2NH
  unnamed reaction, rxn57112; MetaCyc RXN-21367
ATP + peroxiredoxin-(S-hydroxy-S-oxocysteine) + Protein-Red-Disulfides <=> ADP + Phosphate + peroxiredoxin-(S-hydroxycysteine) + Protein-Ox-Disulfides
  unnamed reaction, rxn57113; MetaCyc 1.8.98.2-RXN
UDP-D-galactopyranose + alpha-D-GalNAc-(1->3)-alpha-D-GalNAc-diphospho-ditrans,octacis-undecaprenol <=> UDP + H+ + alpha-D-Gal-(1->4)-alpha-D-GalNAc-(1->3)-alpha-D-GalNAc-diphospho-ditrans,octacis-undecaprenol
  unnamed reaction, rxn57114; dG'0 -1.5 +/- 0.5 kcal/mol (eQuilibrator); MetaCyc RXN-21967
H2O + an alpha-D-Galp-(1->3)-alpha-L-Araf-[arabinogalactan] <=> a cleaved type II arabinogalactan + alpha-D-Galp-(1->3)-L-Araf
  unnamed reaction, rxn57115; MetaCyc RXN-22447; not balanced as written (CPDFORMERROR)
H2O + NAD + 1-Phenylethylamine <=> NADH + NH3 + H+ + Acetophenone
  unnamed reaction, rxn57116; dG'0 8.8 +/- 0.5 kcal/mol (eQuilibrator); MetaCyc RXN-22959
UDP-glucose + Eugenol => UDP + H+ + eugenyl-O-beta-D-glucopyranoside
  unnamed reaction, rxn57117; dG'0 -18.4 +/- 0.5 kcal/mol (eQuilibrator); MetaCyc RXN-20313
H2O + CPD-17283 <=> 2 H+ + 8,11,14-Icosatrienoate + RH
  unnamed reaction, rxn57118; MetaCyc RXN-23521; not balanced as written (CI:1)
ATP + lipid A disaccharide (P. putida) <=> ADP + H+ + lipid IVA (P. putida)
  unnamed reaction, rxn57119; dG'0 -2.6 +/- 0.4 kcal/mol (eQuilibrator); MetaCyc RXN-20784
UDP-glucose + tomatidine galactoside <=> UDP + H+ + gamma-tomatine
  unnamed reaction, rxn57120; dG'0 -1.4 +/- 0.6 kcal/mol (eQuilibrator); MetaCyc RXN18C3-10
H2O + a deoxyinosine in DNA <=> H+ + 5-Phospho-terminated-DNAs + a deoxyinosine-[DNA]-3'-hydroxyl
  unnamed reaction, rxn57121; MetaCyc RXN-21350
Acetyl-CoA + Escherichia coli serotype O:157 O antigen <=> CoA + Salmonella enterica serotype O:30 O antigen (Landau)
  acetylation to form Salmonella O:30 (Landau) O antigen, rxn57122; MetaCyc RXN-21951; not balanced as written (MI:C:4/H:4/O:2)
H2O + (4R)-4-hydroxy-N-[(2R)-2-hydroxy-very-long-chain-acyl]-1-O-{[6-O-(alpha-D-mannosyl)-1D-myo-inositol-1-O-yl]hydroxyphosphoryl}sphinganine <=> H+ + D-mannosyl-1D-myo-inositol (1)-monophosphate + a very-long-chain (2'R)-2'-hydroxy-phytoceramide
  unnamed reaction, rxn57123; MetaCyc RXN-13731
UDP-GalNAc + alpha-L-Rha-(1->3)-alpha-D-GlcNAc6Ac-PP-Und <=> UDP + H+ + beta-D-GalNAc-(1->4)-alpha-L-Rha-(1->3)-alpha-D-GlcNAc6Ac-PP-Und
  unnamed reaction, rxn57124; dG'0 -2.1 +/- 0.5 kcal/mol (eQuilibrator); MetaCyc RXN-22417
NADPH + O2 + H+ + N-Demethyl-desepoxyansamitocin P-3 => H2O + NADP + N-Demethylansamitocin P-3
  unnamed reaction, rxn57125; MetaCyc RXN-22938
S-Adenosyl-L-methionine + protostreptovaricin III <=> S-Adenosyl-homocysteine + protostreptovaricin IV
  unnamed reaction, rxn57126; MetaCyc RXN-20263
H2O + 19,20-epoxy-(4Z,7Z,10Z,13Z,16Z)-docosapentaenoate <=> 19,20-DiHDPE
  unnamed reaction, rxn57127; dG'0 3.8 +/- 0.7 kcal/mol (eQuilibrator); MetaCyc RXN-23500
tRNA-uridines <=> 16S-rRNA-pseudouridine516
  unnamed reaction, rxn57128; MetaCyc RXN-20760
H2O + chitobiose-6-phosphate <=> Acetate + 6-phospho-beta-D-glucosaminyl-(1->4)-N-acetyl-D-glucosamine
  unnamed reaction, rxn57129; dG'0 -2.9 +/- 0.6 kcal/mol (eQuilibrator); MetaCyc RXN0-7391
4alpha-hydroxy-5,6,7,8-tetrahydrobiopterin <=> H2O + Dihydrobiopterin
  unnamed reaction, rxn57130; MetaCyc RXN-7908
GDP-beta-L-fucose + alpha-D-GalNAc-(1->6)-alpha-D-Man-(1->3)-alpha-L-Fuc-(1->3)-alpha-D-GalNAc-PP-Und <=> GDP + H+ + alpha-L-Fuc-(1->3)-alpha-D-GalNAc-(1->6)-alpha-D-Man-(1->3)-alpha-L-Fuc-(1->3)-alpha-D-GalNAc-PP-Und
  unnamed reaction, rxn57131; dG'0 -2.1 +/- 0.6 kcal/mol (eQuilibrator); MetaCyc RXN-21935
H+ + TSH + Arsenite <=> 2 H2O + arsenic trypanothione
  unnamed reaction, rxn57132; MetaCyc RXN-22397
S-Adenosyl-L-methionine + 16S-rRNA-pseudouridine516 <=> S-Adenosyl-homocysteine + H+ + 18S-rRNA-N1-methylpseudouridine-1191
  unnamed reaction, rxn57133; MetaCyc RXN-13327, RXN-22909
NAD + Prostaglandin F3alpha <=> NADH + H+ + 15-dehydro-prostaglandin F3alpha
  unnamed reaction, rxn57134; dG'0 6.4 +/- 0.3 kcal/mol (eQuilibrator); MetaCyc RXN-23483
O2 + (R)-(1-hydroxyethyl)phosphonate => Phosphate + Acetate + 2 H+
  unnamed reaction, rxn57135; MetaCyc RXN-20742
Acetyl-CoA + alpha-D-Gal-(1->3)-alpha-L-Fuc-(1->4)-2/3-O-Ac-alpha-L-Fuc-(1->3)-alpha-D-Glc-PP-Und <=> CoA + 2-O-Ac-alpha-D-Gal-(1->3)-alpha-L-Fuc-(1->4)-2/3-O-Ac-alpha-L-Fuc-(1->3)-alpha-D-Glc-PP-Und
  unnamed reaction, rxn57136; dG'0 1.7 +/- 0.6 kcal/mol (eQuilibrator); MetaCyc RXN0-7345
dTDP-4-deoxy-4-{[(S-3-hydroxybutanoyl-D-alanyl]amino}-alpha-D-quinovose + alpha-D-GlcNAc-(1->3)-alpha-L-QuiNAc-(1->3)-alpha-D-GlcNAc-PP-undecaprenol <=> H+ + dTDP + beta-D-Qui4N(D-Ala-SHb)-(1->6)-alpha-D-GlcNAc-(1->3)-alpha-L-QuiNAc-(1->3)-alpha-D-GlcNAc-PP-Und
  unnamed reaction, rxn57137; dG'0 -5.5 +/- 0.7 kcal/mol (eQuilibrator); MetaCyc RXN-21919
O2 + 2 methylroxarsone (III) <=> 2 methylroxarsone (V)
  unnamed reaction, rxn57138; dG'0 -4.0 +/- 2.1 kcal/mol (dGPredictor); MetaCyc RXN-22360
D-Glucose + Eriodictyol => H2O + eriodictyol-7-O-beta-D-glucoside
  unnamed reaction, rxn57139; dG'0 -13.7 +/- 0.4 kcal/mol (eQuilibrator); MetaCyc RXN-22892
Propionyl-CoA + Cholesterol <=> CoA + cholesteryl propanoate
  unnamed reaction, rxn57140; MetaCyc RXN-20219
H2O + 9(S)-HODE => 2 GSH + 9(S)-HPOD
  unnamed reaction, rxn57141; MetaCyc RXN-23463; not balanced as written (MI:C:-20/H:-30/N:-6/O:-12/S:-2|CI:2)
FAD + H+ + 3,6-dichloropyridine-2,5-diol <=> FADH2 + 3,6-dichloropyridine-2,5-dione
  unnamed reaction, rxn57142; MetaCyc RXN-20726
UDP-N-acetylglucosamine + alpha-D-Gal-(1->3)-alpha-D-GlcNAc-diphospho-ditrans,octacis-undecaprenol <=> UDP + H+ + beta-D-GlcNAc-(1->3)-alpha-D-Gal-(1->3)-alpha-D-GlcNAc-PP-undecaprenol
  unnamed reaction, rxn57143; MetaCyc RXN-21902
GSH + DMAIII => H2O + dimethylarsino-glutathione
  unnamed reaction, rxn57144; MetaCyc RXN-22324
UDP-glucose + 2,3-bis-O-phytanyl-sn-glycerol <=> UDP + H+ + monoglucosylarchaeol
  unnamed reaction, rxn57145; dG'0 -3.0 +/- 0.6 kcal/mol (eQuilibrator); MetaCyc RXN-22874
(4R,6R)-cis-Carveol + a mycofactocinone <=> Carvol + a mycofactocinol
  unnamed reaction, rxn57146; MetaCyc RXN-9404
L-Glutamate + GTP + coenzyme F420-2 <=> Phosphate + GDP + H+ + Coenzyme F420-3
  unnamed reaction, rxn57147; dG'0 -6.9 +/- 0.7 kcal/mol (eQuilibrator); MetaCyc RXN-20710
O2 + indole-3-glycol => H2O2 + indole-3-ketol
  unnamed reaction, rxn57148; MetaCyc RXN-5443
UDP-D-galactopyranose + alpha-D-GalNAc-(1->3)-alpha-D-GlcNAc-PP-Und <=> UDP + H+ + beta-D-Gal-(1->3)-alpha-D-GalNAc-(1->3)-alpha-D-GlcNAc-PP-Und
  unnamed reaction, rxn57149; dG'0 -1.5 +/- 0.5 kcal/mol (eQuilibrator); MetaCyc RXN-21887
Undecaprenyl diphospho N-acetyl-glucosamine + GDP-6-deoxy-D-manno-heptose <=> GDP + H+ + beta-6DManHep-(1->3)-alpha-D-GlcNAc-PP-undecaprenol
  unnamed reaction, rxn57150; dG'0 -2.1 +/- 0.6 kcal/mol (eQuilibrator); MetaCyc RXN-22305
O2 + Reduced flavin + 28-nortyphasterol <=> H2O + H+ + Flavin + 28-norcastasterone
  unnamed reaction, rxn57151; MetaCyc RXN-22857
S-Adenosyl-L-methionine + Norcoclaurine <=> S-Adenosyl-homocysteine + H+ + (S)-isococlaurine
  unnamed reaction, rxn57152; MetaCyc RXN-20170
NADH + H+ + an oxidized [peroxiredoxin disulfide reductase] <=> NAD + a reduced [peroxiredoxin disulfide reductase]
  unnamed reaction, rxn57153; MetaCyc RXN-20691
S-Adenosyl-L-methionine + MFT-2 <=> S-Adenosyl-homocysteine + H+ + MMFT-2
  unnamed reaction, rxn57154; MetaCyc RXN-21253
UDP-D-galactopyranose + alpha-L-Rha-(1->3)-alpha-D-GlcNAc-PP-Und <=> UDP + H+ + alpha-D-Gal-(1->4)-alpha-L-rha-(1->3)-GlcNAc-PP-undecaprenol
  unnamed reaction, rxn57155; dG'0 -1.5 +/- 0.5 kcal/mol (eQuilibrator); MetaCyc RXN-21870
S-Adenosyl-L-methionine + 3-O-phospho-alpha-D-Man-(1->2)-[alpha-D-Man-(1->3)-alpha-D-Man-(1->2)-alpha-D-Man-(1->2)-alpha-D-Man-(1->2)-alpha-D-Man-(1->3)]n-alpha-D-Man-(1->3)-alpha-D-Man-(1->3)-alpha-D-Man-(1->3)-alphaGlcNAc-PP-Und <=> S-Adenosyl-homocysteine + Escherichia coli serotype O:9 O antigen
  unnamed reaction, rxn57156; MetaCyc RXN-22283
12 decaprenylphosphoryl-beta-D-arabinofuranose + (Araf)64(Galf)30-Rha-GlcNAc-P-P-C50 => 12 H+ + 12 Decaprenol phosphate + mycobacterial arabinogalactan containing extended alpha(1->3) arabinofuran linkages
  unnamed reaction, rxn57157; MetaCyc RXN-11094; not balanced as written (MI:C:50/H:80/O:40)
NAD + 2-Hydroxy-4-isopropenylcyclohexane-1-carboxyl-CoA <=> NADH + H+ + 4-Isopropenyl-2-oxy-cyclohexanecarboxyl-CoA
  unnamed reaction, rxn57158; dG'0 2.2 +/- 0.4 kcal/mol (eQuilibrator); MetaCyc RXN-20144
O2 + 4 Guaiacol => 2 H2O + 2 4-(4-hydroxy-3-methoxyphenyl)-2-methoxyphenol
  unnamed reaction, rxn57159; MetaCyc RXN-21231
NADH + O2 + H+ + 4beta-hydroxymethyl-4alpha-methyl-5alpha-cholesta-8-en-3beta-ol => 2 H2O + NAD + 4beta-formyl-4alpha-methyl-5alpha-cholesta-8-en-3beta-ol
  unnamed reaction, rxn57160; MetaCyc RXN-20121
a [protein]-ester intermediate <=> H+ + C-terminal-Amino-Acids + a (2-aminoprop-2-enoyl)-[protein]
  unnamed reaction, rxn57161; MetaCyc RXN-20654
Mycothiol + ergothioneyl-N-demethyllincomycin <=> Ergothioneine + 1-(mycothiol-S-yl)-N-demethyllincomycin
  unnamed reaction, rxn57162; MetaCyc RXN-21213
H2O + P. gingivalis Kdo2-lipid A (penta-acylated, 4'-dephosphorylated) => H+ + P. gingivalis Kdo2-lipid A (3-deacylated, 4'-dephosphorylated) + (3R)-3-hydroxyhexadecanoate
  unnamed reaction, rxn57163; dG'0 -7.2 +/- 0.6 kcal/mol (eQuilibrator); MetaCyc RXN-22251
D-Glucose + Primary-Amines <=> H2O + an N-(1-deoxy-D-fructos-1-yl)amine
  unnamed reaction, rxn57164; MetaCyc RXN-22782
NADH + O2 + H+ + 4beta-hydroxymethyl-4alpha-methyl-5alpha-cholest-7-en-3beta-ol => 2 H2O + NAD + 3beta-hydroxy-4alpha-methyl-5alpha-cholest-7-ene-4beta-carbaldehyde
  unnamed reaction, rxn57165; MetaCyc RXN-20097
(4E)-1-(3,3-dimethyloxiran-2-yl)-3-hydroxy-3-methylhex-4-en-6-yl-quinolinone B <=> yaequinolone D
  unnamed reaction, rxn57166; MetaCyc RXN-23352
O2 + 2-Oxoglutarate + Protein N6,N6-dimethyl-L-lysine <=> CO2 + Succinate + Formaldehyde + CPD-8581
  unnamed reaction, rxn57167; MetaCyc RXN-20628, RXN-20629, RXN-20630, RXN-20631, RXN-20632, RXN-20633
NADP + Galactose <=> NADPH + H+ + 3-dehydro-D-galactopyranose
  unnamed reaction, rxn57168; dG'0 0.7 +/- 0.6 kcal/mol (eQuilibrator); MetaCyc KETOGAL-DEHYDROXY-RXN
O2 + (1S,4R)-2-(C-substituted-aminomethyl)-4-acyl-2-thiazoline residue <=> H2O2 + (S)-2-(C-substituted-aminomethyl)-4-acyl-1,3-thiazole residue
  unnamed reaction, rxn57169; MetaCyc RXN-21189
O2 + L-Tryptophan => H2O2 + (2S)-2-amino-3-[(3Z)-indol-3-ylidene]propanoate
  unnamed reaction, rxn57170; MetaCyc RXN-21812
2 alpha-L-Rha-(1->3)-alpha-L-FucNAc-(1->3)-alpha-L-FucNAc-(1->3)-alpha-D-GlcNAc-PP-Und <=> H+ + Bactoprenyl diphosphate + Escherichia coli serotype O:177 O antigen
  unnamed reaction, rxn57171; MetaCyc RXN-22228; not balanced as written (MI:C:30/H:48/N:3/O:17/R:1)
O2 + Reduced flavin + 4-O-demethylbarbatate <=> H2O + H+ + Flavin + proatranorin II
  unnamed reaction, rxn57172; MetaCyc RXN-22763
O2 + Benzoyl-CoA + Reduced flavin <=> H2O + H+ + Flavin + 2-hydroxybenzoyl-CoA
  unnamed reaction, rxn57173; MetaCyc RXN-2008
O2 + 12-Oxo-9(Z)-dodecenoic acid => 9-hydroperoxytraumatin
  unnamed reaction, rxn57174; MetaCyc RXN-23334
O2 + Reduced flavin + 4alpha-formyl-14alpha-methyl-cholesta-8-enol <=> H2O + Formate + 2 H+ + Flavin + 4alpha-methyl-cholesta-8,14-dienol
  unnamed reaction, rxn57175; MetaCyc RXN-21170
Propionyl-CoA + a long-chain 2-methyl fatty acyl-CoA <=> CoA + a long-chain 2-methyl-3-oxoacyl-CoA
  unnamed reaction, rxn57176; MetaCyc RXN-21787; not balanced as written (MI:C:-3/H:-6)
H+ + alpha-Ribazole 5'-phosphate + Coalpha-[alpha-(adenin-7-yl)]-Cobeta-adenosylcobamide <=> Adenosine + adenosylcobalamin 5'-phosphate
  unnamed reaction, rxn57177; MetaCyc RXN2G6Z-16; not balanced as written (MI:-:2/H:-1|CI:-1)
H2O + 6-Hydroxypseudooxynicotine + ETF-Oxidized <=> Methanamine + ETF-Reduced + 4-(6-hydroxy-pyridin-3-yl)-4-oxobutanal
  unnamed reaction, rxn57178; MetaCyc RXN-16529
3 Acetyl-CoA + Escherichia coli serotype O:71/Salmonella enterica serotype O:28ac pre-O antigen <=> 3 CoA + Escherichia coli serotype O:71 O antigen
  O-acetylation to form Escherichia coli O:71 O antigen, rxn57179; MetaCyc RXN-22210; not balanced as written (MI:C:12/H:12/O:6)
L-Ribulose <=> L-ribose
  unnamed reaction, rxn57180; dG'0 -0.5 +/- 0.1 kcal/mol (openTECR); MetaCyc RXN-22740
H2O + 2-hydroxy-6-oxo-6-(2,4-dihydroxyphenyl)-hexa-2,4-dienoate => H+ + (2Z)-2-hydroxypenta-2,4-dienoate + 2,4-dihydroxybenzoate
  unnamed reaction, rxn57181; dG'0 -12.0 +/- 0.6 kcal/mol (eQuilibrator); MetaCyc RXN-23306
O2 + 2-Oxoglutarate + Protein-L-Arginines <=> CO2 + Succinate + 50S-Ribo-protein-L16-Hydroxylarginine
  unnamed reaction, rxn57182; MetaCyc RXN-20590
H2O + Feruloyl-diketide-CoA => CoA + H+ + feruloyl diketide
  unnamed reaction, rxn57183; dG'0 -6.9 +/- 0.4 kcal/mol (eQuilibrator); MetaCyc RXN-21154
NAD + (3S)-3-hydroxypentanoyl-CoA <=> NADH + H+ + beta-ketovaleryl-CoA
  unnamed reaction, rxn57184; dG'0 6.4 +/- 0.3 kcal/mol (eQuilibrator); MetaCyc RXN-21771
UDP-N-acetylglucosamine + beta-D-Gal-(1->4)-[alpha-L-Fuc-(1->3)]-alpha-D-GlcNAc-(1->2)-[alpha-D,D-Hep-(1->3)]3-alpha-D-Glu-(1->3)-[alpha-D-Glu-(1->6)]3-alpha-D,D-Hep-(1->3)-beta-L-Fuc-(1->3)-alpha-D-GlcNAc-diphospho-ditrans,octacis-undecaprenol <=> UDP + H+ + alpha-D-GlcNAc-(1->2)-beta-D-Gal-(1->4)-[alpha-L-Fuc-(1->3)]-alpha-D-GlcNAc-(1->2)-[alpha-D,D-Hep-(1->3)]3-alpha-D-Glu-(1->3)-[alpha-D-Glu-(1->6)]3-alpha-D,D-Hep-(1->3)-beta-L-Fuc-(1->3)-alpha-D-GlcNAc-diphospho-ditrans,octacis-undecaprenol
  unnamed reaction, rxn57185; MetaCyc RXN2DNV-29
2 alpha-D-Qui3NAc-(1->3)-alpha-D-Man-(1->3)-alpha-L-Fuc-(1->3)-alpha-D-GalNAc-PP-Und <=> H+ + Bactoprenyl diphosphate + Salmonella enterica serotype O:39 O antigen
  unnamed reaction, rxn57186; MetaCyc RXN-22191; not balanced as written (MI:C:28/H:45/N:2/O:18/R:1)
keto-D-tagatose 1-phosphate <=> alpha-D-tagatopyranose 1-phosphate
  unnamed reaction, rxn57187; dG'0 -2.6 +/- 0.3 kcal/mol (eQuilibrator); MetaCyc RXN-22721
H2O + glorin => H+ + Ethanol + N-propanoyl-gamma-L-glutamyl-L-orornithine-delta-lactam
  unnamed reaction, rxn57188; dG'0 -5.4 +/- 0.7 kcal/mol (eQuilibrator); MetaCyc RXN-20038
S-Adenosyl-L-methionine + demethylsulfazecin <=> S-Adenosyl-homocysteine + H+ + sulfazecin
  unnamed reaction, rxn57189; MetaCyc RXN-23277
O2 + Anandamide => (5S)-5-hydroperoxyanandamide
  unnamed reaction, rxn57190; MetaCyc RXN-20571
H2O + myristoyl-D-asparaginyl-butan-2-aminyl-malonyl-1-aminocyclopropane-1-carboxyl-acetyl-glycine <=> Glycine + myristoyl-D-asparaginyl-butan-2-aminyl-malonyl-1-aminocyclopropane-1-carboxyl-acetate
  unnamed reaction, rxn57191; dG'0 -2.5 +/- 0.6 kcal/mol (eQuilibrator); MetaCyc RXN-21122
ATP + CoA + Acrylate <=> PPi + AMP + Acrylyl-CoA
  unnamed reaction, rxn57192; dG'0 -2.8 +/- 0.4 kcal/mol (eQuilibrator); MetaCyc RXN-21753
ADP-L-glycero-D-manno-heptose + alpha-Hep-(1->5)-tetra-acylated lipid A (H. pylori) <=> ADP + H+ + alpha-Hep-(1->3)-alpha-Hep-(1->5)-tetra-acylated lipid A (H. pylori)
  unnamed reaction, rxn57193; MetaCyc RXN2DNV-14
UDP-D-galactopyranose + alpha-D-Man-(1->2)-alpha-D-Man-(1->3)-alpha-D-GalNAc-PP-Und <=> UDP + H+ + alpha-D-Gal-(1->6)-alpha-D-Man-(1->2)-alpha-D-Man-(1->3)-alpha-D-GalNAc-PP-Und
  unnamed reaction, rxn57194; dG'0 -3.0 +/- 0.5 kcal/mol (eQuilibrator); MetaCyc RXN-22168
NADP + 3-hydroxypentan-2-one <=> NADPH + H+ + 2,3-pentane-dione
  unnamed reaction, rxn57195; dG'0 6.4 +/- 0.3 kcal/mol (eQuilibrator); MetaCyc RXN-22702
2 S-Adenosyl-L-methionine + H+ + Oxidized-ferredoxins + Sulfurated-Sulfur-Acceptors + NifB-with-K-cluster <=> S-Adenosyl-homocysteine + L-Methionine + 5'-Deoxyadenosine + Reduced-ferredoxins + Unsulfurated-Sulfur-Acceptors + NifB-with-L-cluster
  unnamed reaction, rxn57196; MetaCyc RXN-17025; not balanced as written (CI:1)
H2O + iron(III)-[diglucosyl-(2,3-dihydroxybenzoylserine)2] complex <=> Fe(III)-[N-(C-5-[deoxy-beta-D-glucosyl]-2,3-dihydroxybenzoyl)-L-serine] + N-(C-5-[deoxy-beta-D-glucosyl]-2,3-dihydroxybenzoyl)-L-serine
  unnamed reaction, rxn57197; MetaCyc RXN-20012
H2O + an N-arachidonoyl-2-lysophosphatidylethanolamine <=> Fatty-Acids + N-(5Z,8Z,11Z,14Z-eicosatetraenoyl)-sn-glycero-3-phosphoethanolamine
  unnamed reaction, rxn57198; MetaCyc RXN-20555
H2O + H+ + Carbaryl => CO2 + Methanamine + 1-Naphthol
  unnamed reaction, rxn57199; MetaCyc RXN-21085
ATP + L-Alanine + Jasmonic-Acids <=> PPi + AMP + H+ + a jasmonoyl-L-alanine
  unnamed reaction, rxn57200; dG'0 -7.7 +/- 0.6 kcal/mol (eQuilibrator); MetaCyc RXN-18473
H2O + ATP + RH + Co2-MtbC-Proteins <=> ADP + Phosphate + 2 H+ + Acceptor + MtbC-Proteins
  unnamed reaction, rxn57201; MetaCyc RXN-12916; not balanced as written (CPDFORMERROR)